MNXR105903: Amino Acid-Polyamine-Organocation (APC)

Reaction: L-lysine [side 1] + glycine [side 2] = L-lysine [side 2] + glycine [side 1]
Mass and charge balanced. Transport between compartments.
Compounds:
- L-lysine (MNXM1364268; chebi:32551), C6H15N2O2, charge 1, SMILES [NH3+]CCCC[C@H]([NH3+])C(=O)[O-]
- glycine (MNXM29; chebi:57305), C2H5NO2, charge 0, SMILES [NH3+]CC(=O)[O-]
EC numbers: 2.A.3.8.15

The same reaction in each source database:
- BiGG r1992 (Amino Acid-Polyamine-Organocation (APC)): L-Lysine [cytosol] + Glycine [extracellular] = Glycine [cytosol] + L-Lysine [extracellular]
- VMH r1992: Glycine [cytosol] + L-lysine [extracellular] => Glycine [extracellular] + L-lysine [cytosol]
